RAB5A (Homo sapiens): relations recorded in Comparative Toxicogenomics Database
Pathway Commons computed the links between genes from records about chemicals. Many just mean that two genes share a chemical or a treatment in the cited papers.

RAB5A has its state changed by OGA.
RAB5A is affected by (+)-catechin [PMID 24763279]; 17beta-hydroxy-5alpha-androstan-3-one [PMID 29581250]; 2,2',4,4'-Tetrabromodiphenyl ether [PMID 31675489]; 4,4'-sulfonyldiphenol [PMID 34186270]; Arsenic Trioxide [PMID 20458559]; Cuprizon [PMID 34122009]; Delta(9)-tetrahydrocannabinol [PMID 18454173]; N(alpha)-methyl-L-tryptophan [PMID 31054353]; N-methyl-4-phenylpyridinium [PMID 12710931]; aflatoxin B1 [PMID 27153756]; all-trans-retinoic acid [PMID 15498508]; beauvericin [PMID 32407736]; benzo[a]pyrene [PMID 27901495]; bisphenol A [PMID 25181051, 30903817, 34186270]; bortezomib [PMID 20977926]; caffeine [PMID 35688186]; cyclosporin A [PMID 20106945]; diazinon [PMID 22964155]; enniatin [PMID 32407736]; enzyme inhibitor [PMID 23301498]; haloperidol [PMID 34122009]; ivermectin [PMID 32959892]; melittin [PMID 22683840]; methyl methanesulfonate [PMID 23649840]; phenobarbital [PMID 19159669].
RAB5A is affected by sodium arsenite [PMID 12016162, 36209798]; tamibarotene [PMID 15498508]; tamoxifen [PMID 14699072]; taurine [PMID 16579726]; trichostatin A [PMID 24935251]; tunicamycin [PMID 22378314]; urethane [PMID 28818685]; valproic acid [PMID 25979313, 29154799].